Type: chemical
Organism: Homo sapiens

Targets:
[this chemical] down-regulates MDM2 by chemical inhibition. Other

Regulator: nutlin-3A
Identifier: CID:11433190